Organism: Chlorobaculum tepidum (strain ATCC 49652 / DSM 12025 / NBRC 103806 / TLS) (Chlorobium tepidum)

Member: Lipoprotein signal peptidase, gene lspA (CT1810), UniProt Q8KBH7, EC 3.4.23.36
  Release of signal peptides from bacterial membrane prolipoproteins. Hydrolyzes -Xaa-Yaa-Zaa-|-(S,diacylglyceryl)Cys-, in which Xaa is hydrophobic (preferably Leu), and Yaa (Ala or Ser) and Zaa (Gly or Ala) have small, neutral side chains.
  Location: Cell inner membrane; Multi-pass membrane protein
  Evidence for the pathway: by sequence model

Pathway: lipoprotein biosynthesis (signal peptide cleavage) (protein modification) in Chlorobaculum tepidum (strain ATCC 49652 / DSM 12025 / NBRC 103806 / TLS) (Chlorobium tepidum).
